# Prkaca (protein kinase, cAMP dependent, catalytic, alpha)

Organism: Mus musculus
Source: PhosphoSitePlus kinase-substrate dataset
Notation: residue and position, then seven residues on each side, with modifiable residues in lower case

Substrates (182):
- Srgap3: S858 MGRVRLRsDGAAIPR (in vivo)
- Nefl: S56 ssLsVRRsyssSSGs in Filament_head (in vitro, human kinase)
- Trpc6: T69 RLTHRRQtILREKGR (in vitro, human kinase); S28 AGTRRNEsQDYLLMD (in vitro, human kinase); S28 AGTRRNEsQDYLLMD (in vivo)
- Pou3f2: S362 RKRKKRtsIEVSVKG in Homeodomain (in vitro, cow kinase); T361 GRKRKKRtsIEVSVK in Homeodomain (in vitro, cow kinase)
- Opn4: T186 GRGsKRRtALVLLGV in 7tm_1 (in vivo); S287 RQWQRLQsEWKMAKV in 7tm_1 (in vivo); S182 LATIGRGsKRRtALV in 7tm_1 (in vivo)
- Rims1: S413 ARHERRHsDVALPHT (in vitro, human kinase)
- Dpysl2: T555 DNIPRRttQRIVAPP (in vivo)
- Slc29a1 (solute carrier family 29 (nucleoside transporters), member 1): S266 PKGRREEsGVPGPNs in Nucleoside_tran (in vitro); S281 PPtNRNQsIKAILKs in Nucleoside_tran (in vitro); S288 sIKAILKsICVPALS in Nucleoside_tran (in vitro); S273 sGVPGPNsPPtNRNQ in Nucleoside_tran (in vitro); T276 PGPNsPPtNRNQsIK in Nucleoside_tran (in vitro)
- Sik3: S609 QRYLANRsKRHTLAM (in vivo); S551 GPLGRRAsDGGANIQ (in vivo)
- Camk1d: S349 SFLLRRGsQESELRG (in vivo and in vitro)
- Usp20: S334 RMKDRKFsWGQQRTN (in vivo)
- Grin2b (glutamate receptor, ionotropic, NMDA2B (epsilon 2)): Y1472 GSSNGHVyEKLSSIE in NMDAR2_C (in vivo); S1303 NKLRRQHsyDtFVDL in NMDAR2_C (in vivo)
- Rasgrf1: S822 LSASRKHsSDVLKEE (in vitro); S745 PsRRRKLsLNIPIIT in RasGEF_N (in vitro)
- Lasp1: T156 SSSYRRPtEQQQPQP (in vivo)
- Npm1 (nucleophosmin 1): T95 sLGGFEItPPVVLRL in Nucleoplasmin (in vitro, human kinase); S48 QLsLRTVsLGAGAkD in Nucleoplasmin (in vitro, human kinase); S88 MsVQPTVsLGGFEIt in Nucleoplasmin (in vitro, human kinase); S125 AVEEDAEsEDEDEED (in vitro, human kinase)
- Kcnj11: T224 MQVVRKTtSPEGEVV in IRK_C (in vivo)
- Nlrp3: S291 CKILRKPsRILFLMD in NACHT (in vivo, human kinase); S291 CKILRKPsRILFLMD in NACHT (in vivo)
- Sik1: T475 GSTGRRHtLAEVSTH (in vitro, human kinase); S577 FQEGRRAsDTSLTQG (in vitro, cow kinase); S577 FQEGRRAsDTSLTQG (in vivo)
- Hras: S177 kLNPPDEsGPGCMSC (in vitro, cow kinase)
- Raf1: S233 AsSQHRYstPHAFTF (in vitro)
- Mef2c: T20 DERNRQVtFTKRKFG in SRF-TF (in vitro, human kinase)
- Dlc1: S550 DIPERRDsGVGAsLt (in vivo and in vitro, human kinase); S432 KELKRRNssSSLSSR (in vivo and in vitro, human kinase)
- Tal1: S172 NRVKRRPsPYEMEIS (in vivo and in vitro, human kinase)
- Rara: S369 YVRKRRPsRPHMFPK in Hormone_recep (in vivo and in vitro)
- Hnf4a: S143 RIStRRssYEDSsLP (in vitro, human kinase); S143 RIStRRssYEDSsLP (in vivo)
- Arpp21: S57 QERRKsksGAGkGkL (in vivo and in vitro)
- Bnip3: T181 IYIGRRLtTSTSTF_ in BNIP3 (in vivo, human kinase); T181 IYIGRRLtTSTSTF_ in BNIP3 (in vitro)
- Pkd1: S4159 PSRSSRGsKSSPVVL (in vitro)
- Cdk18: S66 RQNQRRFsMEDLNKR (in vivo and in vitro); S12 KNFKRRLsLSVPRPE (in vivo and in vitro); S109 TRMSRRAsLsDIGFG (in vivo and in vitro)
- Sik2: S343 RLKSHRssFPVEQRL (in vivo, human kinase); S587 FREGRRAsDtsLTQG (in vivo)
- Cited1: S79 GsPTATPssKPPsFN in CITED (in vivo)
- Prkaa1: S496 AtPQRsGsIsNYRsC in AdenylateSensor (in vitro, human kinase); S184 DGEFLRtsCGsPNYA in Pkinase (in vivo and in vitro, human kinase); S508 RsCQRSDsDAEAQGK (in vitro, human kinase); S496 AtPQRsGsIsNYRsC in AdenylateSensor (in vivo, rat kinase); S496 AtPQRsGsIsNYRsC in AdenylateSensor (in vitro)
- Tgm2: S216 RDCSRRSsPIyVGRV (in vivo, human kinase)
- Kif3a: S689 KMGRRKRsAKPEtVI (in vitro, human kinase)
- Plin1: S492 EKPARRVsDsFFRPs (in vivo, human kinase); S517 YsQLRKKs_______ (in vivo, human kinase); S492 EKPARRVsDsFFRPs (in vivo); S517 YsQLRKKs_______ (in vivo)
- Mybpc1: S204 IRSAFKRsGEGQEDA (in vivo, human kinase); S59 RALERKDsEWsLGES (in vivo, human kinase); S62 ERKDsEWsLGESPAG (in vivo, human kinase); S204 IRSAFKRsGEGQEDA (in vitro); S59 RALERKDsEWsLGES (in vitro); S62 ERKDsEWsLGESPAG (in vitro)
- Snap25: T138 GGFIRRVtNDARENE in SNAP-25 (in vivo)
- Kcnma1: S701 GCRRPKMsIYKRMRR (in vivo, human kinase); S899 HGMLRQPsITTGVNI (in vitro, human kinase)
- Tead1: S102 QVLARRKsRDFHSKL (in vivo and in vitro)
- Prkaca: S339 EEEEIRVsINEKCGK (in vitro, human kinase); S339 EEEEIRVsINEKCGK (in vitro); T198 RVKGRtWtLCGtPEY in Pkinase (in vitro)
- Ssb: S199 KNEERKQsKVEAKLK (in vitro, human kinase)
- Cacna1c: S1927 ASLGRRAsFHLECLK in CAC1F_C (in vivo, human kinase); S1897 ASLGRRAsFHLECLK in CAC1F_C (in vitro, human kinase); S1897 ASLGRRAsFHLECLK in CAC1F_C (in vivo, rat kinase); S1927 ASLGRRAsFHLECLK in CAC1F_C (in vivo); S1700 PEIRRAIsGDLtAEE in CAC1F_C (in vivo)
- Itpr1 (inositol 1,4,5-trisphosphate receptor 1): S1588 RNAARRDsVLAAsRD (in vivo and in vitro, human kinase); S1755 RPSGRREsLtsFGNG (in vivo and in vitro, human kinase); S1588 RNAARRDsVLAAsRD (in vivo); S1755 RPSGRREsLtsFGNG (in vivo)
- Fcor: T93 DLNSQRStCCCLLNA (in vitro, human kinase)
- Grm5: S870 NLWKRrGssGEtLrY (in vivo and in vitro, human kinase)
- Vasp: S153 EHMERRVsNAGGPPA (in vivo, human kinase)
- Aqp5: T259 HREERKKtIELTAH_ (in vivo, human kinase)
- Dcx: S47 TRTLQALsNEKKAKK (in vivo and in vitro)
- Aurkc: T171 TPSLRRKtMCGtLDY in Pkinase (in vitro)
- Trpv4: S824 LRRDRWssVVPRVVE (in vivo, human kinase)
- Lipe: S557 PtESMRRsVsEAALA (in vitro, human kinase); S557 PtESMRRsVsEAALA (in vivo); S559 ESMRRsVsEAALAQP (in vivo); S651 GFHPRRssQGVLHMP in Abhydrolase_3 (in vivo)
- Abcc9: T633 FESCKKHtGVQSKPI (in vitro, human kinase); S1387 HTLRsRLsIILQDPI in ABC_tran (in vivo and in vitro, human kinase); S1465 RAFVRKSsILIMDEA in ABC_tran (in vitro, human kinase)
- Cavin1: S368 tDLLRGssPDVHtLL (in vivo); S171 LPAkLsVsksLkEsE in PTRF_SDPR (in vivo); T304 DKLRksFtPDHVVyA in PTRF_SDPR (in vivo); S169 VkLPAkLsVsksLkE in PTRF_SDPR (in vivo)
- Nr1h3: S291 QIALLKtsAIEVMLL in Hormone_recep (in vivo and in vitro, human kinase); S196 SVsPRVssPPQVLPQ (in vivo and in vitro, human kinase); S195 TSVsPRVssPPQVLP (in vivo and in vitro, human kinase); T290 DQIALLKtsAIEVML in Hormone_recep (in vivo and in vitro, human kinase)
- Star: S194 RCTKRRGsTCVLAGM in START (in vivo, human kinase)
- Ppp1r3a: S67 TSASRRVsFADsLGF (in vitro)
- Ptprr: S231 GLQERRGsNVSLTLD (in vivo)
- H1f1: S129 VsVKAKAsGAAKKPK (in vitro, human kinase)
- Rrad: S26 ERDRRrGstPWGPAP (in vivo, human kinase); S39 APPLHRRsMPVDERD (in vivo, human kinase); S301 AFRAKsKsCHDLSVL (in vivo, human kinase)
- Gabra2: S359 DKKKEKGsVMIQNNA (in vivo and in vitro)
- Syt12: S97 GPPSRKGsLSIEDTF (in vivo, human kinase)
- En2: S267 LTEQRRQsLAQELSL in Homeodomain (in vivo and in vitro, human kinase)
- Ppp2r5d (protein phosphatase 2, regulatory subunit B', delta): S68 QLSKIKYsGGPQIVK (in vivo, human kinase); S566 KVLLRRKsELPQDVy (in vivo, human kinase); S81 VKKERRQssFPFNLN (in vivo, human kinase); S53 PssNKRPsNStPPPT (in vivo, human kinase); S68 QLSKIKYsGGPQIVK (in vitro); S566 KVLLRRKsELPQDVy (in vitro); S53 PssNKRPsNStPPPT (in vitro)
- Ryr2: S2030 TIRGRLLsLVEkVTY (in vivo and in vitro, human kinase); S2807 YNRTRRIsQtsQVsI (in vivo and in vitro, human kinase); S2807 YNRTRRIsQtsQVsI (in vivo)
- Gjd2: S293 GAQAKRKsVYEIRNK (in vitro, human kinase); S315 PNFGRTQsSDSAYV_ (in vitro, human kinase); S306 NKDLPRVsVPNFGRT (in vitro, human kinase); S110 KQRERRYsTVFLALD in Connexin (in vitro, human kinase); S293 GAQAKRKsVYEIRNK (in vivo); S315 PNFGRTQsSDSAYV_ (in vivo); S306 NKDLPRVsVPNFGRT (in vivo); S110 KQRERRYsTVFLALD in Connexin (in vivo)
- Arx (aristaless related homeobox): S266 LKEPRRCsVATTGTV (in vivo)
- Gabrb1 (gamma-aminobutyric acid type A receptor subunit beta 1): S410 QyRKPLssREGFGRG in Neur_chan_memb (in vivo, human kinase); S409 IQyRKPLssREGFGR in Neur_chan_memb (in vivo, human kinase); S434 GRIRRRAsQLKVKIP in Neur_chan_memb (in vitro, cow kinase); S409 IQyRKPLssREGFGR in Neur_chan_memb (in vivo)
- Prkd1: S427 KHTKRRSsTVMKEGW (in vivo and in vitro, human kinase); S203 GVRRRRLsNVsLTGL (in vivo and in vitro, human kinase)
- TVB5: S78 GYKASRPsQENFSLI in V-set (in vitro, human kinase)
- Bad: S112 ETRsRHssyPAGtEE in Bcl-2_BAD (in vitro, human kinase); S155 GRELRRMsDEFEGsF in Bcl-2_BAD (in vivo and in vitro, human kinase); S136 PFRGRsRsAPPNLWA in Bcl-2_BAD (in vitro, human kinase); S112 ETRsRHssyPAGtEE in Bcl-2_BAD (in vitro, cow kinase); S155 GRELRRMsDEFEGsF in Bcl-2_BAD (in vitro, cow kinase); S136 PFRGRsRsAPPNLWA in Bcl-2_BAD (in vitro, cow kinase); S112 ETRsRHssyPAGtEE in Bcl-2_BAD (in vivo and in vitro); S155 GRELRRMsDEFEGsF in Bcl-2_BAD (in vivo and in vitro); S136 PFRGRsRsAPPNLWA in Bcl-2_BAD (in vivo and in vitro)
- Kcnk18: S264 RPVERSNsCPELVLG (in vitro, human kinase); S264 RPVERSNsCPELVLG (in vivo)
- Lats1 (large tumor suppressor): S908 HQRCLAHsLVGTPNY in Pkinase (in vivo, human kinase)
- Nf2: S518 DTDMKRLsMEIEKEK in ERM_C (in vivo and in vitro); S10 GAIASRMsFSsLKRK (in vivo and in vitro)
- Smtnl1: S301 RAPERRVsAPSRPRG (in vitro, human kinase); S301 RAPERRVsAPSRPRG (in vitro, cow kinase)
- Sdc1: S286 MKKkDEGsYsLEEPK in Syndecan (in vivo and in vitro, human kinase)
- Creb1: S119 EILsRRPsyRkILND in pKID (in vivo, human kinase)
- Lrrk2: S935 NAQRHSNsLGPVFDH (in vivo and in vitro, human kinase)
- Foxo1: S150 AGQPRKTsSSRRNAW (in vivo, human kinase); S273 RAAKKkAsLQSGQEG (in vivo, human kinase)
- Gfpt2: S202 AVATRRGsPLLIGVR in GATase_6 (in vitro, human kinase)
- Mef2d: S190 QPALQRNsVsPGLPQ (in vivo and in vitro, human kinase); S121 EDKYRRAsEELDGLF in HJURP_C (in vivo and in vitro, human kinase); S190 QPALQRNsVsPGLPQ (in vitro); S121 EDKYRRAsEELDGLF in HJURP_C (in vitro)
- Itch: T425 VNHNTRItQWEDPRS in WW (in vitro, human kinase); S411 GWEkRTDsNGRVYFV in WW (in vitro, human kinase)
- Pfn1: T90 EFTMDLRtKstGGAP in Profilin (in vitro, cow kinase); S57 VLVGkDRssFFVNGL in Profilin (in vitro, cow kinase); T93 MDLRtKstGGAPTFN in Profilin (in vitro, cow kinase); S92 TMDLRtKstGGAPTF in Profilin (in vitro, cow kinase)
- Sox11: S133 TDPAAKPsAGQsPDK (in vivo and in vitro, human kinase)
- Gsk3b: S9 SGRPRttsFAEsCKP (in vivo and in vitro, human kinase)
- Ldb3: S265 DEWARRSsNLQSRSF in DUF4749 (in vivo); S296 EEALRRSsTPIEHAP (in vivo)
- Gria1: S863 tstLPRNsGAGASGG (in vitro, human kinase); S849 FCLIPQQsINEAIRt (in vivo); S863 tstLPRNsGAGASGG (in vivo and in vitro)
- Pde4b: S118 GHSQRREsFLYRSDs (in vitro, human kinase)
- Adcy8: S113 VFPERSGsGSASGSG (in vivo and in vitro, human kinase)
- Shisa7: T366 QLEMPRGtLPLHALR (in vitro); S417 LGDGSRAsRYEFTLP (in vitro); S405 PNPRRVMsQEHLLGD (in vitro); S430 LPRARLVsQEHLLLs (in vitro); S306 AMPPPsPsLHYSTLS (in vitro); S317 STLSCSRsFHNLSHL (in vitro); S340 kSELNRYsSLKRLAE (in vitro)
- Map3k5: S973 NEYLRSIsLPVPVLV (in vivo); S993 SSEYGSVsPDTELKA (in vivo)
- Tnni3: S24 APVRRRssANyRAYA in Troponin-I_N (in vitro, human kinase); S23 PAPVRRRssANyRAY in Troponin-I_N (in vitro, human kinase); S24 APVRRRssANyRAYA in Troponin-I_N (in vitro, cow kinase); S23 PAPVRRRssANyRAY in Troponin-I_N (in vitro, cow kinase); S24 APVRRRssANyRAYA in Troponin-I_N (in vivo and in vitro); S23 PAPVRRRssANyRAY in Troponin-I_N (in vivo and in vitro)
- Pdc: S71 ERMSRKMsIQEYELI in Phosducin (in vitro, human kinase)
- Arhgef2: T114 sVsLRSKtTTRERPt (in vivo, human kinase); S885 PLDPRRRsLPAGDAL (in vivo, human kinase)
- Ppp1r9b: S94 SDRGVRLsLPRAssL (in vitro, human kinase); S94 SDRGVRLsLPRAssL (in vivo)
- Naxe: S43 WGTQRRGsEtMAGAA (in vitro, human kinase)
- Inpp5d: S1161 AVLQLQHsKGRDyRD (in vitro, human kinase); S972 PPsQPPLsPKKFsSS (in vitro, human kinase); S173 TLFQRLQsMDTSGLP (in vitro, human kinase); S1023 FENPLyGsVSSFPKL (in vitro, human kinase); S269 ITMVAKLsQLTSLLS (in vitro, human kinase); S30 SRAGKDGsFLVRASE in SH2 (in vitro, human kinase); T1092 tPRIRsFtCSSSAEG (in vitro, human kinase); S775 EGENEEGsEGELVVR (in vitro, human kinase); S441 QGKTRDDsADYIPHD in Exo_endo_phos (in vivo and in vitro, human kinase); S260 PQVPGEAsPITMVAK (in vitro, human kinase); S162 APEVTRLsLSETLFQ (in vitro, human kinase); S38 FLVRASEsIPRAYAL in SH2 (in vitro, human kinase); T964 GRGEGPPtPPsQPPL (in vitro, human kinase); S977 PLsPKKFsSSTANRG (in vitro, human kinase); S1114 SQGKPKAsASSQAPV (in vitro, human kinase); S246 RLFDQQLsPGLRPRP (in vitro, human kinase); S935 LHGKsTLsPDQQLtA (in vitro, human kinase)
- Kcnj1: S25 RQRARLVsKDGRCNI in IRK (in vitro, human kinase)
- Tiam2: S782 KGREKRAsITQMFDS (in vitro); S1562 VAESRRDsKSTELEK (in vitro); T749 DSTLRKRtLsLTQRG (in vivo and in vitro)
- Aida: S161 TLLPRLPsEPGMtLL in Aida_C2 (in vivo and in vitro)
- Rela: S276 SMQLRRPsDRELSEP in RHD_dimer (in vitro, human kinase); S276 SMQLRRPsDRELSEP in RHD_dimer (in vivo and in vitro)
- Nfkb1: S326 VNITKPAsVFVQLRR in RHD_dimer (in vitro, human kinase); S335 FVQLRRKsDLETSEP in RHD_dimer (in vitro, human kinase)
- Snapin: S50 HVHAVREsQVELREQ in Snapin_Pallidin (in vitro)
- Nefm: S23 RVTEtRSsFSrVsGs in Filament_head (in vitro)
- Itpka: S119 LQQPRRLstSSLSST (in vivo, human kinase)
- Th: S40 RFIGRRQsLIEDARK in TOH_N (in vitro, human kinase)
- Cftr (CF transmembrane conductance regulator): S737 RLsLVPDsEQGEAAL in CFTR_R (in vivo, human kinase)
- Nlgn1: S839 HPHPHSHsTTRV___ (in vivo and in vitro)
- Rora: S99 MSKKQRDsLYAEVQK (in vitro, human kinase)
- Ern1: S724 KLAVGRHsFSRRsGV in Pkinase (in vivo, human kinase); S724 KLAVGRHsFSRRsGV in Pkinase (in vitro)
- Vim: S51 LRPstsRsLysssPG in Filament_head (in vitro, human kinase); S7 _MSTRsVssssYRRM in Filament_head (in vitro); S51 LRPstsRsLysssPG in Filament_head (in vitro); S25 sGTssRPssNRsYVT in Filament_head (in vitro); S39 TTsTRTysLGsALRP in Filament_head (in vitro); S66 GAyVtRssAVRLRss in Filament_head (in vitro); S47 LGsALRPstsRsLys in Filament_head (in vitro)
- Map4k1: S171 ATLARRLsFIGTPYW in Pkinase (in vivo)
- Hspb6: S16 PsWLRRAsAPLPGFS in Crystallin (in vitro)
- Ywhah: S59 VVGARRSsWRVIssI in 14-3-3 (in vitro, cow kinase)
- Pln: T17 SAIRRAstIEMPQQA in Phospholamban (in vitro); S16 RSAIRRAstIEMPQQ in Phospholamban (in vitro)
- Psmd11: S14 VEFQRAQsLLSTDRE in RPN6_N (in vivo, human kinase)
- Sox9: S64 EPDLKKEsEEDKFPV in Sox_N (in vivo, human kinase); S211 FKALQADsPHSSSGM (in vivo, human kinase)
- Crem: S84 EILSRRPsYRKILNE in pKID (in vitro, human kinase); S133 EILSRRPsYRKILNE in pKID (in vitro)
- Ppp1r1a: T35 QIRRRRPtPATLVLt in DARPP-32 (in vitro)
- Phlpp2: S1116 PRPERRCsLHPASsA (in vivo); S1207 FGIRRQNsVNsGILL (in vivo)
- Rasd1: S253 APFARRPsVHSDLMY (in vitro, human kinase)
- Map3k2: S153 AERKKRLsVVGPPNR (in vivo and in vitro, human kinase)
- Nos3: S1176 TSRIRtQsFsLQERQ (in vivo, human kinase)
- Csf2rb: S603 LGPPQSHsLPDLPDQ (in vitro, human kinase)
- Plcl1: T94 KCGGRKKtVsFSSMP (in vitro); S96 GGRKKtVsFSSMPSE (in vitro)
- Chchd3: T11 TASTRRVtFEADENE (in vitro)
- Syne1: S1366 SSHERFLsFSsLEsL (in vitro, human kinase); S1389 EFSKRTEsIATQAEN (in vitro, human kinase); S732 TEAHRKLsEPLEVSF (in vitro, human kinase)
- Aicda: T27 WAKGRHEtYLCYVVK in APOBEC2 (in vitro, human kinase); S38 YVVKRRDsATsCSLD in APOBEC2 (in vitro, human kinase)
- Atf4: S218 DTPSDNDsGICMSPE (in vivo)
- Sptbn1: T346 QQLQAFNtYRTVEKP in Spectrin (in vitro)
- Flnc: S2625 sSSsRGAsySSIPKF (in vivo)
- Egr2: S349 EGCDRRFsRSDELTR in zf-C2H2 (in vivo, human kinase)
- Slc43a2: S274 TTVGRRLsVGssMRt in MFS_1 (in vivo)
- Chrna7: S365 QHKPRRCsLASVELS in Neur_chan_memb (in vivo)
- Adam22 (a disintegrin and metallopeptidase domain 22): S855 RFRPRsNsTEtLsPA (in vivo, human kinase); S832 NGRPRsNsWQGNMGG (in vivo, human kinase); S855 RFRPRsNsTEtLsPA (in vitro); S832 NGRPRsNsWQGNMGG (in vitro)
- Wee2: S15 QGLNKKLsFSFCEED (in vitro, human kinase); S15 QGLNKKLsFSFCEED (in vivo)
- Ppp1r1b: T34 MIRRRRPtPAMLFRV in DARPP-32 (in vivo and in vitro)
- Stk11: S431 sNKIRRLsACKQQ__ (in vivo and in vitro)
- Mapt (microtubule-associated protein tau): S701 DtsPRHLsNVsstGs (in vitro, human kinase); S506 GsRsRtPsLPtPPtR (in vitro, human kinase)
- Itpr2: S937 QMVLSRGsIFPVSVP (in vivo and in vitro, human kinase)
- Cpeb3: S420 GRRRGRssLFPFEDA (in vivo and in vitro, human kinase); T446 ssGLssPtRCQNGER (in vivo, human kinase); S299 PLKKPFssNVIAPPK (in vivo, human kinase); S419 YGRRRGRssLFPFED (in vivo and in vitro, human kinase); S443 QALssGLssPtRCQN (in vivo, human kinase); S298 sPLKKPFssNVIAPP (in vivo, human kinase); S291 PsPLNPIsPLKKPFs (in vivo, human kinase)
- Glul: S343 yFEDRRPsANCDPYA (in vivo and in vitro); T301 LDNARRLtGFHETSN (in vivo and in vitro)
- Stmn1: S63 AAEERRKsHEAEVLK in Stathmin (in vitro, human kinase); S16 KELEKRAsGQAFELI in Stathmin (in vitro, human kinase)
- Hspb1: S15 FsLLrsPsWEPFRDW (in vivo and in vitro); S86 RALNRQLssGVsEIR (in vivo and in vitro)
- Marcks: S160 FKKsFkLsGFsFKKs in MARCKS (in vivo); S163 sFkLsGFsFKKsKKE in MARCKS (in vivo); S152 kkKKKRFsFKKsFkL in MARCKS (in vivo); S156 KRFsFKKsFkLsGFs in MARCKS (in vivo)
- Ryr1: S2844 KKKTRkIsQTAQtYD (in vitro, human kinase)
- Mos: S25 SVDSRSCsIPLVAPR (in vivo and in vitro); S71 CLMHRLGsGGFGSVY in Pkinase (in vivo and in vitro); S232 DLRCRQAsPHHIGGT in Pkinase (in vivo and in vitro)
- Cdc25b: S321 QRLFRsPsMPCSVIR in M-inducer_phosp (in vivo and in vitro, human kinase); S149 FTIKRFRsLPVRLLE in M-inducer_phosp (in vitro, human kinase); S229 AFTQRPSsAPDLMCL in M-inducer_phosp (in vitro, human kinase); S321 QRLFRsPsMPCSVIR in M-inducer_phosp (in vivo); S149 FTIKRFRsLPVRLLE in M-inducer_phosp (in vivo)
- Kdm6b: T1044 GGVsKVKtPTAPAPP (in vivo and in vitro)
- Rasgrp2: S117 EGNRRHssLIDIESV (in vivo and in vitro, human kinase); S586 PRPGRRSsRPPEIRE (in vivo and in vitro, human kinase); S116 QEGNRRHssLIDIES (in vivo and in vitro, human kinase); S554 ECrRRAQsVsLEGSA (in vivo and in vitro, human kinase)
- Mlph: S498 sGKPRRKsGIPIFLP in Rab_eff_C (in vitro)
- Grin1: S897 sFKRRRssKDTSTGG (in vivo, human kinase)
- Ptpn5: S221 GLQERRGsNVSLTLD (in vivo, human kinase); S221 GLQERRGsNVSLTLD (in vivo)
- Naca: S99 TRVTIRKsKNILFVI in NAC (in vivo and in vitro, human kinase)
- Slc23a2: S640 KSENSRSsDKDsQAt (in vivo and in vitro); S403 YYACARLsCAPPPPI in Xan_ur_permease (in vivo and in vitro)
- Atp6v1a: S175 LPPRNRGsVTYIAPP in ATP-synt_ab_Xtn (in vivo and in vitro, human kinase)
- Mip: S235 KSVSERLsILKGARP (in vitro)
- Mybpc3: S546 kkLEVyQsIADLAVG in I-set (in vitro, human kinase); S730 VETTKDRsVFtVEGA in I-set (in vitro, human kinase); S690 VTQGKkAsAGPHPDA in I-set (in vitro, human kinase); S282 AGAGRRtsDsHEDAG (in vitro, human kinase); S302 sLLKKRDsFRRDskL (in vitro, human kinase); S307 RDsFRRDskLEAPAE (in vitro, human kinase); S589 PDNRIKVsHIGRVHK in I-set (in vitro, human kinase); S273 RsAFRRtsLAGAGRR (in vitro, human kinase); S282 AGAGRRtsDsHEDAG (in vitro, cow kinase); S302 sLLKKRDsFRRDskL (in vitro, cow kinase); S273 RsAFRRtsLAGAGRR (in vitro, cow kinase); T65 AAEGkRHtLTVRDAs in I-set (in vitro); S47 VRWQRDGsDItANDK in I-set (in vitro); S282 AGAGRRtsDsHEDAG (in vitro); T290 DsHEDAGtPDFSsLL (in vitro); S302 sLLKKRDsFRRDskL (in vitro); S307 RDsFRRDskLEAPAE (in vitro); S105 APPEkAEsEVAPGAP (in vitro); S273 RsAFRRtsLAGAGRR (in vitro)
- Ppargc1a (peroxisome proliferative activated receptor, gamma, coactivator 1 alpha): S194 SWSNKAKsICQQQkP (in vivo and in vitro, human kinase); S241 KCASKKKsHTQPQSQ (in vivo and in vitro, human kinase); T256 HAQAKPTtLSLPLTP (in vivo and in vitro, human kinase); S241 KCASKKKsHTQPQSQ (in vivo)
- Abhd5: S239 PDFKRKYsSMFEDDT (in vitro, human kinase); S239 PDFKRKYsSMFEDDT (in vivo)
- Grk1: S21 AFIAARGsFDGSSTP (in vivo, human kinase)
- Sirt1 (sirtuin 1): S434 LLIVIGSsLKVRPVA in SIR2 (in vivo, human kinase); S434 LLIVIGSsLKVRPVA in SIR2 (in vitro)
- Plin5: S155 AQRGRRWsGELRRsM in Perilipin (in vivo and in vitro)
- Cox4i1: S58 HVTMLsAsQkALKEk in COX4 (in vivo)
- App: S679 DAEFGHDsGFEVRHQ in Beta-APP (in vivo and in vitro, human kinase)
- Irs2: S1137 QGGRRRHssEtFSsT (in vivo, human kinase); S1138 GGRRRHssEtFSsTt (in vivo, human kinase)
- Nherf1: S77 ETHQQVVsRIRAALN in PDZ (in vivo)
- Fos: S362 AAAHRKGsSSNEPSS (in vivo)
- Sri: S178 DsFRRRDsGQQGVVN (in vitro, human kinase)
- Nfe2: S170 MEAGRRRsEYVDMYP (in vivo and in vitro)
- Pip5k1b: S214 STYKRRAsRKEREKP in PIP5K (in vivo and in vitro)
- Hcn4: S1113 RAGGGSGsSGGLGPP (in vitro, human kinase); S1140 TLPRKtssGsLPPPL (in vitro, human kinase); S990 PPRPERPsFMAGAsG (in vitro, human kinase); S110 LGsRGGGsGGAGGGs (in vitro, human kinase); S704 PMMRKKNsILLHKVQ (in vitro, human kinase); S816 RHPRRLQsLIPSALG (in vitro, human kinase); S996 PsFMAGAsGGASPVA (in vitro, human kinase); T1056 QVPQRRGtPPLtPGR (in vitro, human kinase); S1139 VTLPRKtssGsLPPP (in vitro, human kinase); S903 FHKALGGsLSSSDSP (in vitro, human kinase); S1142 PRKtssGsLPPPLSL (in vitro, human kinase); S1097 sPHssGEsVAAFSLY (in vitro, human kinase); S99 DCRRFRGsLAsLGsR (in vitro, human kinase); T1138 HVTLPRKtssGsLPP (in vitro, human kinase); S1036 RASGSHGsLLLPPAS (in vitro, human kinase); S14 SMRKRLYsLPQQVGA (in vitro, human kinase); S117 sGGAGGGsSLGHLHD (in vitro, human kinase)
- Disc1: S710 QLQEAGSsPHAEDEE (in vivo and in vitro, human kinase)
- Cacng2: T321 NTANRRTtPV_____ (in vivo)
- Dusp9: S58 LRRLRRGsMSVRSLL in Rhodanese (in vivo and in vitro)
- Vax2: S170 RDLEKRAssSASEAF (in vivo and in vitro, human kinase)
- Ttn (titin): S3993 TEEGKsLsFPLALEE (in vitro, human kinase); S3991 LRTEEGKsLsFPLAL (in vitro, human kinase); T4046 QELLSKEtLFPSMPE (in vitro, human kinase)
- Trim71: S3 _____MAsFPETDFQ (in vivo, human kinase)
- Ppm1h: S123 RNsKRRssLPNGEGL (in vivo and in vitro)
- Kcnd2 (potassium voltage-gated channel, Shal-related family, member 2): S552 VsGsHRGsVQELSTI (in vivo and in vitro); T38 PRQERKRtQDALIVL (in vivo and in vitro)
- Banp: S347 SFSRRTPsSSSYSAS (in vitro)
- Kifap3: S102 YLQNRRDsLPGKEKK in KAP (in vitro)
- Pdlim4: S119 PAtsRRssVsGIsLE (in vivo and in vitro, human kinase)
